# ecdysone oxidase
EC 1.1.3.16
Class: Oxidoreductases > Acting on the CH-OH group of donors > With oxygen as acceptor
Systematic name: ecdysone:oxygen 3-oxidoreductase
Also called: beta-ecdysone oxidase

[Reaction]
  ecdysone + O2 = 3-dehydroecdysone + H2O2

[Reactions in KEGG]
  Ecdysone + Oxygen <=> 3-Dehydroecdysone + Hydrogen peroxide (R02373)

[Substrates]
  ecdysone; O2

[Products]
  3-dehydroecdysone; H2O2

[Pathways]
  Insect hormone biosynthesis (map00981)

[Comment]
  2,6-Dichloroindophenol can act as an acceptor.

[Orthologs]
  ecdysone oxidase (EO, K10724)

[History]
  EC 1.1.3.16 created 1976

[References]
  Koolman J and Karlson P. Ecdysone Oxidase, an enzyme from the blowfly Calliphora erythrocephala (Meigen). Hoppe Seylers Z Physiol Chem 356:1131-8 (1975) PMID:297
